Reaction: 5'-L-Phenylalanyl-gemcitabine (MNXM166507) + H2O (WATER) = gemcitabine (MNXM18032) + L-phenylalanine (MNXM741664)
Not balanced or not checked.
Compounds:
- 5'-L-Phenylalanyl-gemcitabine (MNXM166507; sabiorkM:27716)
- H2O (WATER; mnx:WATER), H2O, charge 0, SMILES [H]O[H]
- gemcitabine (MNXM18032; chebi:175901), C9H11F2N3O4, charge 0, SMILES NC1=NC(=O)N([C@@H]2O[C@H](CO)[C@@H](O)C2(F)F)C=C1
- L-phenylalanine (MNXM741664; chebi:58095), C9H11NO2, charge 0, SMILES [NH3+][C@@H](CC1=CC=CC=C1)C(=O)[O-]

The same reaction in each source database:
- SABIO-RK: H2O + 5'-L-Phenylalanyl-gemcitabine = L-Phenylalanine + Gemcitabine

Names: carboxylesterase
EC numbers: 3.1.1.1 (carboxylesterase)
Source identifiers: SABIO-RK 12426
MetaNetX MNXR131316
